Pathway: UDP-N-acetyl-alpha-D-glucosamine biosynthesis
Organism: Shewanella baltica (strain OS223)

Class: Nucleotide-sugar biosynthesis

Sub-pathway: N-acetyl-alpha-D-glucosamine 1-phosphate from alpha-D-glucosamine 6-phosphate (route II)
Step 2 of 2: Bifunctional protein GlmU, gene glmU (Sbal223_4308), UniProt B8EDU8, EC 2.7.7.23, 2.3.1.157
  alpha-D-glucosamine 1-phosphate + acetyl-CoA = N-acetyl-alpha-D-glucosamine 1-phosphate + CoA + H(+) [RHEA:13725]
  N-acetyl-alpha-D-glucosamine 1-phosphate + UTP + H(+) = UDP-N-acetyl-alpha-D-glucosamine + diphosphate [RHEA:13509]
  Cofactors: Mg(2+)
  Location: Cytoplasm
  Function: Catalyzes the last two sequential reactions in the de novo biosynthetic pathway for UDP-N-acetylglucosamine (UDP-GlcNAc). The C-terminal domain catalyzes the transfer of acetyl group from acetyl coenzyme A to glucosamine-1-phosphate (GlcN-1-P) to produce N-acetylglucosamine-1-phosphate (GlcNAc-1-P), which is converted into UDP-GlcNAc by the transfer of uridine 5-monophosphate (from uridine 5-triphosphate), a reaction catalyzed by the N-terminal domain.
  Evidence for the pathway: by sequence model

Sub-pathway: UDP-N-acetyl-alpha-D-glucosamine from N-acetyl-alpha-D-glucosamine 1-phosphate
Step 1 of 1: Bifunctional protein GlmU, gene glmU (Sbal223_4308), UniProt B8EDU8, EC 2.7.7.23, 2.3.1.157
  alpha-D-glucosamine 1-phosphate + acetyl-CoA = N-acetyl-alpha-D-glucosamine 1-phosphate + CoA + H(+) [RHEA:13725]
  N-acetyl-alpha-D-glucosamine 1-phosphate + UTP + H(+) = UDP-N-acetyl-alpha-D-glucosamine + diphosphate [RHEA:13509]
  Cofactors: Mg(2+)
  Location: Cytoplasm
  Evidence for the pathway: by sequence model
